A pathway in Homo sapiens.

How the pathway is wired (the order is not curated; it follows the arrows of the diagram):
1. B cell is linked to (IGHA2, IGHA1, IGHM)
2. B cell is linked to IL4R
3. B cell is linked to IL5RA
4. B cell is linked to CD40LG
5. B cell is linked to CD28 (catalysed by (CD86, CD80))
6. CD40LG is linked to CD40
7. CD40 is linked to TH cell
8. TH cell is linked to (LCK, ZAP70)
9. TH cell -> (IFNG, IL2, IL4, IL5)
10. TH cell is linked to (IL2RB, IL2RG, IL2RA)
11. CD28 is linked to TH cell

Members (33): IGHA2, IGHA1, CD86, TNFRSF1B, LAMB2, IFNG, IGHM, THBS3, VTN, IL2, IL4R, IL2RB, LCK, LAMB1, IL2RG, IL4, COL3A1, CD40, COL1A1, LAMC2, COL1A2, CD28, CD40LG, TNFRSF1A, FN1, CD80, IL2RA, LAMC1, ZAP70, LAMA5, THBS1, IL5, IL5RA

This is the pathway: Inflammatory response pathway
Homo sapiens pathway, WikiPathways WP453
Classified as: epithelial cell; fibroblast; inflammatory response pathway; CD4-positive helper T cell; B cell

Inflammation is a protective response of cells to pathogens, infection or tissue damage. It involves the coordinated communication of different immune cells and blood vessels through an intricate cascade of molecular signals. Inflammation can cause fever, cardiovascular pathology, allergy anaphylaxis, fibrosis, autoimmunity, etc.

The inflammatory response has four phases: inflammatory inducers (infection or tissue damage), inflammatory sensors (mast cells and macrophages), inflammatory mediators (cytokines, chemokines, etc.) and the tissues that are affected. Each phase has many options that are triggered based on the type pathogen introduced.

In addition, chronic inflammatory conditions, where an inducer is not well defined, are becoming more common. These conditions are of particular interest because they coincide with other diseases such as obesity, type 2 diabetes, atherosclerosis, neurodegenerative diseases and cancer. Source

Proteins on this pathway have targeted assays available via the CPTAC Assay Portal

Diagram labels: Early response; Inflammation; Fibrotic response; Blood or lymph; Epithelium
References:
- Monahan J et al. (1997) Attenuation of IL-5-mediated signal transduction, eosinophil survival, and inflammatory mediator release by a soluble human IL-5 receptor. J Immunol. PMID 9378992
- Greisenegger S et al. (2009) Polymorphisms in inflammatory genes and the risk of ischemic stroke and transient ischemic attack: results of a multilocus genotyping assay. Clin Chem. PMID 19028820